# DUSP26 (dual specificity phosphatase 26)

Organism: Homo sapiens
Source: DEPOD

Protein substrates and sites (3):
- KIFAP3 (kinesin associated protein 3): (in vitro); PMID 19043453
- MAPK14 (mitogen-activated protein kinase 14): (in vitro); PMID 16924234
- TP53 (tumor protein p53): Ser-20, Ser-37 SQETFsDLWKL, LSPLPsQAMDD (in vitro and in vivo); PMID 20562916
